Pathway figure: lumpGEM: Systematic generation of subnetworks and elementally balanced lumped reactions for the biosynthesis of target metabolites
Paper: lumpGEM: Systematic generation of subnetworks and elementally balanced lumped reactions for the biosynthesis of target metabolites. Meric Ataman, et al. PLoS Comput Biol. 2017 Jul;13(7):e1005513. PMC5519008, F2
Candidate Homo sapiens genes, from OCR of the figure and alias matching: ADO, ADA, HAO1, GLUL, EDA, MAL, ME1, ME2, CA1, CS, CIT
Candidate Mus musculus genes, from OCR of the figure and alias matching: Arp, Ado, thf, gnd, Ada, pl, Hao1, Glul, Eda, Mal, Me1, Ad, Me2, Ea1, Cs, Cit

Caption: The orange reactions are part of the linear synthesis route in the databases. The orange and purple metabolites are the non-core metabolites in the subnetwork. Purple reactions are balancing the non-core metabolites along the linear synthesis route. The subnetwork cannot produce any histidine from core network without including the purple reactions due to mass balance constraints. ‘non-core linear’ represents non-core metabolites along the linear synthesis pathway, ‘non-core mass balance’ represents the metabolite that appears as non-core within the purple reactions.
